# RABGAP1L
Organism: Homo sapiens
Identifier: B7ZAP0
Protein name: Rab GTPase-activating protein 1-like, isoform 10

Regulation collected from pathway and interaction resources:
1. FOXP3 (Forkhead box protein P3) regulates transcription of RABGAP1L [HTRIdb; PMID 20554955]
2. Transcription factors without a cited paper, each regulates transcription of RABGAP1L: MYC [KEGG, ReMap, DoRothEA confidence D]
3. hsa-let-7d targets the mRNA of RABGAP1L [miRecords; PMID 19939273]
4. hsa-let-7e-5p targets the mRNA of RABGAP1L [miRecords; PMID 19939273]
5. hsa-miR-1-3p targets the mRNA of RABGAP1L [miRecords; PMID 15685193]
6. Binding partners, no direction known: CCND1 [KEGG]; CDK1 [KEGG]; CDKN1A [KEGG]; ERBB2 [KEGG]; NFKB2 [KEGG]; NOTCH1 [KEGG]; RBPJL [KEGG]; SLC12A9 [KEGG]

Intercellular roles and location: intracellular, transmembrane, transmembrane predicted